NME1: innate immunity interactions
Curated in InnateDB. Organism: Homo sapiens.

- BMI1 physically associates with NME1 (physical association). coimmunoprecipitation, epithelial cell, prostate gland, PMID 24457600
- RORA physically associates with NME1 (physical association). two hybrid, PMID 8858107